Compound: 2'-O-Methylodoratol
KEGG compound C09774
Also called: Methylodoratol

[Properties]
  Formula: C18H20O5
  Exact mass: 316.1311
  Mol weight: 316.35

[Classification]
  Lipids > PK  Polyketides > PK12 Flavonoids > PK1212 Chalcones and dihydrochalcones
  Phytochemical compounds > Flavonoids > Flavonoids > Dihydrochalcones

[Cross-references]
  CAS: 94943-13-2
  PubChem: 11962
  LIPIDMAPS: LMPK12120573
  KNApSAcK: C00000981
  NIKKAJI: J176.772K
